Pathway figure: How FGF23 shapes multiple organs in chronic kidney disease
Paper: How FGF23 shapes multiple organs in chronic kidney disease. Maren Leifheit-Nestler, et al. Mol Cell Pediatr. 2021 Dec;8:12. PMC8449753, F1
Candidate Homo sapiens genes, from OCR of the figure and alias matching: FGF23, PTH1R, VDR, PTH, ORAI1, HIF1A, EPO, GALNT3

Caption: Regulators of FGF23 in CKD. a Fibroblast growth factor (FGF) 23 is expressed and secreted in the bone by osteocytes and osteoblasts. b In CKD, enhanced parathyroid hormone (PTH) levels stimulate the transcription of FGF23 by binding to PTH 1 receptor (PTH1R) activating protein kinase A (PKA)/nuclear receptor related-1 (Nurr1) signaling pathway. In addition, PTH-mediated PKA activation inhibits sclerostin that leads to induction of the Wnt pathway following FGF23 mRNA expression. Treatment with 1,25-dihydroxy vitamin D (1,25OHD) in CKD patients upregulates FGF23 transcription via binding to vitamin D receptor (VDR)/retinoid X receptor (RXR) heterodimer complex that translocates into the nucleus and activates vitamin D response elements (VDRE) in the FGF23 gene. Furthermore, FGF23 transcription is stimulated by calcium-dependent nuclear factor of activated T cells (NFAT) signaling pathway leading to induction of NFAT response elements in the FGF23 promotor. High phosphate induces polypeptide n-acetylgalactosaminyltransferase 3 (GalNt3), thereby stabilizing intact FGF23 (iFGF23) protein on the post-translational level. Iron deficiency and inflammation stabilize hypoxia-inducible factor 1 α (HIF1α) that bind to HIF-binding sites in the FGF23 promotor stimulating its transcriptional activity. Moreover, HIF1α mediates the cleavage of FGF23 protein through erythropoietin (EPO), while EPO itself enhances FGF23 transcription. The increase in CKD-related inflammatory factors stimulates nuclear factor kappa-light-chain-enhancer of activated B cells (NF-kB) mediating FGF23 transcription through Orai1 activation. Created with BioRender.com
